A KEGG ortholog group

Functional classification
  KEGG Orthology (KO) > Brite Hierarchies > Protein families: metabolism > Lipopolysaccharide biosynthesis proteins
  Lipopolysaccharide biosynthesis proteins > Core region

The ortholog described above: (heptosyl)LPS beta-1,4-glucosyltransferase
KEGG ortholog K12984
Symbol: waaE, kdtX
EC: 2.4.1.-

Cross-references
  COG: COG0463
  TC: 4.D.1.3
  CAZy: GT2

References
  Izquierdo L et al. The inner-core lipopolysaccharide biosynthetic waaE gene: function and genetic distribution among some Enterobacteriaceae. Microbiology 148:3485-96 (2002) PMID:12427940
